3,3',5-triiodothyroacetic acid
Rattus norvegicus, Comparative Toxicogenomics Database, MeSH C010642

Effects on cell and tissue processes:
- 3,3',5-triiodothyroacetic acid results in increased positive regulation of DNA-binding transcription factor activity, in Pituitary Gland, Cell Line, Tumor (PMID 31566444)
